Glycerol degradation via glycerol kinase pathway in Escherichia coli O6:H1 (strain CFT073 / ATCC 700928 / UPEC)

Class: Polyol metabolism

Sub-pathway: sn-glycerol 3-phosphate from glycerol
Step 1 of 1: Glycerol kinase, gene glpK (c4878), UniProt Q8FBC3, EC 2.7.1.30
  glycerol + ATP = sn-glycerol 3-phosphate + ADP + H(+) [RHEA:21644]
  Regulation: Activity of this regulatory enzyme is affected by several metabolites. Allosterically and non-competitively inhibited by fructose 1,6-bisphosphate (FBP) and unphosphorylated phosphocarrier protein EIIA-Glc (III-Glc), an integral component of the bacterial phosphotransferase (PTS) system.
  Function: Key enzyme in the regulation of glycerol uptake and metabolism. Catalyzes the phosphorylation of glycerol to yield sn-glycerol 3-phosphate.
  Evidence for the pathway: by sequence model

Sub-pathway: glycerone phosphate from sn-glycerol 3-phosphate (anaerobic route)
Step 1 of 1: Anaerobic glycerol-3-phosphate dehydrogenase subunit B, gene glpB (c2783), UniProt Q8FFN4, EC 1.1.5.3
  a quinone + sn-glycerol 3-phosphate = dihydroxyacetone phosphate + a quinol [RHEA:18977]
  Cofactors: FMN
  Location: Cell inner membrane; Peripheral membrane protein
  Evidence for the pathway: by sequence model
